Tedatioxetine
KEGG drug group DG01311

Class:
- Gastrointestinal agent
- DG01489  5-HT3-receptor antagonist

Members:
- D10170  Tedatioxetine (USAN)
- D10171  Tedatioxetine hydrobromide (USAN)
